Drug: Tilmicosin phosphate (USAN)
KEGG drug D02493
Also called: TP

[Properties]
Formula: C46H80N2O13. H3PO4
Exact mass: 966.5429
Mol weight: 967.13

[Efficacy]
Antibacterial (veterinary), Protein biosynthesis inhibitor

[Targets]
50S ribosomal subunit

[Class]
Antibacterial
DG01551  Macrolide antibiotic
DG01876  16-Membered ring macrolide antibiotic

[Classification]
Drug groups > Antibacterial > DG01551  Macrolide antibiotic > DG01876  16-Membered ring macrolide antibiotic > DG01435  Tilmicosin
Antimicrobials > Antibacterials > Protein biosynthesis inhibitor > Macrolide

[Comment]
Chemical structure group: DG01435

[Cross-references]
CAS: 137330-13-3
PubChem: 7849537
LigandBox: D02493
